A KEGG ortholog group

[Pathways]
Nonribosomal peptide structures (map01054)

[Functional classification]
KEGG Orthology (KO) > Brite Hierarchies > Protein families: metabolism > Polyketide biosynthesis proteins
Polyketide biosynthesis proteins > Polyketide synthase (PKS) > PKS-NRPS hybrid > Bacterial type (modular) > Microcystin synthetase

Name of this ortholog: microcystin synthetase protein McyB
KEGG ortholog K16131
Symbol: mcyB

[References]
Tillett D et al. Structural organization of microcystin biosynthesis in Microcystis aeruginosa PCC7806: an integrated peptide-polyketide synthetase system. Chem Biol 7:753-64 (2000) doi:10.1016/S1074-5521(00)00021-1
